ATM1 (SGD:S000004916)
GO-CAM causal activity model. Organism: Saccharomyces cerevisiae S288C.

Annotated activities:
- ATM1 has ATPase-coupled transmembrane transporter activity [PMID 16754360]
- ATM1 acts in iron-sulfur cluster assembly [PMID 10406803]
Other statements:
- ATM1 (located in mitochondrial inner membrane) [PMID 7828591]
- ATM1 (located in mitochondrion) [PMID 24769239]